CtsR regulon
Lactobacillus plantarum WCFS1, RegPrecise 3

Biological process: Heat shock response
Effector: Heat shock
Regulator family: CtsR
Regulator locus tag: lp_1018
Regulog: CtsR - Lactobacillaceae
Regulator type: Transcription factor
Regulation mode: repressor
Size: 9 genes in 5 operons
Method: comparative genomics reconstruction; positions are relative to the first gene's start codon

Regulated operons:
- ctsR-clpC. Site: ATAGTCAATATTAGTCAAAGATAA at -41 (score -0.3). Genes: ctsR (lp_1018): Stress and heat shock response transcriptional regulator CtsR, CtsR family; clpC (lp_1019): ATP-dependent Clp protease ATP-binding subunit ClpC.
- clpE. Site: AAGGTCAACAAAGGTCAAAGAGCC at -93 (score -2.3). Genes: clpE (lp_1269): ATP-dependent Clp protease, ATP-binding subunit ClpE.
- hrcA-grpE-dnaK-dnaJ. Site: AATACTTTGTCTTTCCTTGACTTT at -91 (score 5.9). Genes: hrcA (lp_2029): Heat shock response transcriptional regulator HrcA, HrcA family; grpE (lp_2028): Heat shock protein GrpE; dnaK (lp_2027): Chaperone protein DnaK; dnaJ (lp_2026): Chaperone protein DnaJ.
- clpP. Site: TTTCTTTTGACCTTCACTGACCTT at -92 (score 5.8). Genes: clpP (lp_0786): ATP-dependent Clp protease proteolytic subunit (EC 3.4.21.92).
- clpB. Site: AAATCCTTGACCTTGTTTGACCTT at -118 (score 6.5). Genes: clpB (lp_1903): ATP-binding subunit of Clp protease and DnaK/DnaJ chaperones.
